Pathway figure: Why Is Iron Deficiency/Anemia Linked to Alzheimer’s Disease and Its Comorbidities, and How Is It Prevented?
Paper: Why Is Iron Deficiency/Anemia Linked to Alzheimer’s Disease and Its Comorbidities, and How Is It Prevented?. Karin Fehsel. Biomedicines. 2023 Sep;11(9):2421. PMC10526115, F3
Automatic matches of the figure's words to Homo sapiens gene names (unchecked): BDNF, NGF, ISCU, NCOA4, ATF4, ATF6, AKT3, AKT1, GSK3B, AKT2, IRS2, IRS1, IL17A

Caption: Schematic representation summarizing the regulation of cellular glucose uptake based on publication []. Depending on the corresponding receptors on the cell surface, cytokines, growth factors, neurotransmitters (Akt1/3), and insulin (Akt2) (magenta circle) activate the serine/threonine kinase Akt, which coordinates the translocation of Glut-loaded vesicles to the plasma membrane. Missing ligand binding to the respective receptors downregulates the Akt pathway and triggers intracellular glucose depletion. Several survival pathways are immediately initiated. Inhibition of Akt induces ER stress and the upregulation of ferritin, thereby reducing intracellular iron levels and stabilizing HIF1α (green circle). Metabolism shifts from oxidative phosphorylation (oxP) to glycolysis because the synthesis of iron–sulfur proteins in the mitochondria is downregulated. Concurrently, the expression of Glut1 and Glut3 is increased. Further loss of energy and iron activates AMPK, which fuels the cell with glucose through Glut4 translocation (yellow circle). This pathway is promoted by metformin. Another survival pathway is induced by ATF4/6 in the ER stress response. H2S increases autophagy and inhibits ER stress and ferroptosis (grey circle). Aß, beta-amyloid; AMPK, adenosine monophosphate-activated protein kinase; ATF, activating transcription factor; ATP, adenosine triphosphate; BDNF, brain-derived neurotrophic factor; DMT-1, divalent metal transporter-1; ER, endoplasmic reticulum; Fe, iron; Glut, glucose transporter; GSK3ß, glycogen synthase kinase-3ß; HIF, hypoxia-induced factor; H2S, hydrogen sulfide; IGF, insulin-like growth factor; IL, interleukin; IRS, insulin receptor substance; ISCU, iron–sulfur clusters; NCOA4, nuclear receptor coactivator; NGF, nerve growth factor; NT, neurotensin; oxP, oxidative phosphorylation; rTMS, repetitive transcranial magnetic stimulation; TK, tyrosine kinase; TRK B, tropomysin-related kinase B; VEGF, vascular endothelial growth factor.
